Text mining of the figure suggests these Homo sapiens genes: RHOA, REL, CCL19

Caption: NF-κB activation pathways. Schematic view of the canonical (left) and non-canonical (right) NF-κB activation pathways. The canonical pathway is activated by activated TNF receptor via the IKK signalsome, composed of the catalytic kinases IKKα and -β, and the regulatory subunit IKKγ. Activated IKK is responsible for NF-κB translocation by proteolysis of the IκBα inhibitor. NF-κB activation is mediated by the PKAc phosphorylating Ser residue 276 of the RelA subunit. In contrast, Ang II activates the canonical pathway by inducing the Carma3·Bcl10·MALT1 complex, known as the ‘CBM signalsome’ upstream of IKK. Activated IKK liberates NF-κB for translocation. NF-κB activation is mediated by the RhoA-NIK signalling pathway converging on phosphorylation of RelA on Ser residue 536. The non-canonical pathway is controlled by the IKK complex composed of IKKα and NIK. Activated IKKα·NIK phosphorylates the COOH terminus of 100 kDa precursor of NF-κB2 DNA-binding subunit. Liberated NF-κB2 associates with RelA (forming the cross-talk pathway), and RelB, with the latter complex activating CCL19 and other unique genes. IKK, IκB kinase; TNF, tumour necrosis factor; NIK, NF-κB-inducing kinase; PKAc, catalytic subunit of protein kinase A; Pol II, RNA polymerase II.
Paper: The nuclear factor-κB–interleukin-6 signalling pathway mediating vascular inflammation. Allan R. Brasier. Cardiovasc Res. 2010 May 1;86(2):211-218. PMC2912657, F1
Pathway figure: NFKB activation pathways
